EPHA3 (EPH receptor A3)
Homo sapiens, PhosphoSitePlus regulatory sites

Protein type: EC 2.7.10.1; KINASE; Kinase, protein; Membrane protein, integral; Protein kinase, TK; Protein kinase, tyrosine (receptor)
UniProt: P29320

Modified sites with a known effect (5):
- Y596 phosphorylation: KLPGLRTyVDPHTYE | domain EphA2_TM | function: molecular association, regulation; protein conformation; enzymatic activity, induced | process: cytoskeletal reorganization; cell adhesion, altered | protein binding: CRK (induced) | PMID 11870224; 18547520
- Y602 phosphorylation: TYVDPHTyEDPTQAV | domain EphA2_TM | function: molecular association, regulation; enzymatic activity, induced | process: cytoskeletal reorganization; cell adhesion, altered | protein binding: CRK (induced) | PMID 11870224; 18547520
- Y742 phosphorylation: KYLSDMGyVHRDLAA | domain PK_Tyr_Ser-Thr | function: protein conformation; enzymatic activity, induced | PMID 18547520
- S768 phosphorylation: KVSDFGLsRVLEDDP | domain PK_Tyr_Ser-Thr | function: protein conformation | PMID 18547520
- Y779 phosphorylation: EDDPEAAyTTRGGKI | domain PK_Tyr_Ser-Thr | function: molecular association, regulation; enzymatic activity, induced | process: cytoskeletal reorganization; cell adhesion, altered | protein binding: CRK (induced) | PMID 11870224
